Comparative Analysis of Gene Expression Patterns and Cell Phenotypes between Cervical and Peripheral Blood Mononuclear Cells
A Comparative Analysis of Gene Expression Patterns and Cell Phenotypes between Cervical and Peripheral Blood Mononuclear Cells. Rachel E. Horton, et al. PLoS One. 2009;4(12):e8293. PMC2790076, Figure 5

MYD88, denoted by *, is an important inhibitor of apoptosis and is significantly over expressed by CMCs by a factor of 2.39.

Automatic matches of the figure's words to Homo sapiens gene names (unchecked): PIK3R5, PIK3CA, TLR1, TLR2, RAC1, TNF, TIRAP, IL18, IKBKG, NFKB2, CHUK, LIPB, NFKBIA, CD14, TAB1, TAB2, TRAF6, TLR4, MYD88, MAPK1, IRAK1, FOS, MAP2, CD80, CD86, TLR5, IRF5, TLR8, TLR7, TLR9, SPP1, TRAF3, IRF3, CXCL10, CXCL9, IFNAR1
